# GDP-L-gulose
KEGG compound C15925
Also called: GDP-beta-L-gulose

Properties
- Formula: C16H25N5O16P2
- Exact mass: 605.0772
- Mol weight: 605.34

Reactions
- GDP-mannose <=> GDP-L-gulose (R07672, EC 5.1.3.18)
- GDP-L-gulose <=> GDP-L-galactose (R07673, EC 5.1.3.-)

Pathways
- Ascorbate and aldarate metabolism (map00053)
- Amino sugar and nucleotide sugar metabolism (map00520)
- Metabolic pathways (map01100)
- Biosynthesis of nucleotide sugars (map01250)

Classification
- Nucleotide sugars [br08020.html] > Monosaccharides vs nucleotides

Cross-references
- PubChem: 47205243
- ChEBI: 80182
- PDB-CCD: GKE[PDBj]
- J-GLOBAL: J2.221.020C
